(3R)-hydroxydecanoyl-[ACP] (cpd43276) in ModelSEED biochemistry

Formed in:
- NADPH + H+ + 3-oxodecanoyl-acp <=> NADP + (3R)-hydroxydecanoyl-[ACP] (rxn51451)
Consumed in:
- (3R)-hydroxydecanoyl-[ACP] <=> H2O + (2E)-Decenoyl-[acp] (rxn51452)
- H2O + 2 (3R)-hydroxydecanoyl-[ACP] <=> H+ + 2 ACP + (3R)-3-[(3R)-3-hydroxydecanoyloxy]decanoate (rxn53924)